Vdr (MGI:MGI:103076)
GO-CAM causal activity model. Organism: Mus musculus.

Annotated activities:
- Vdr has DNA binding [direct assay: PMID 15601870]
- Vdr acts causally upstream of or within intestinal absorption (occurs in duodenum) [mutant phenotype: PMID 11687634]
- Vdr acts causally upstream of or within positive regulation of apoptotic process involved in mammary gland involution [mutant phenotype: PMID 15178742]
- Vdr acts causally upstream of or within calcium ion transport [mutant phenotype: PMID 11687634]
- Vdr acts causally upstream of or within mammary gland branching involved in pregnancy [mutant phenotype: PMID 15178742]
- Vdr acts causally upstream of or within intracellular calcium ion homeostasis [mutant phenotype: PMID 9241280]
- Vdr acts causally upstream of or within regulation of DNA-templated transcription [direct assay: PMID 15322135]
- Vdr acts causally upstream of or within skeletal system development [mutant phenotype: PMID 9241280]
- Vdr acts causally upstream of or within multicellular organism development [mutant phenotype: PMID 9241280]
- Vdr acts causally upstream of or within negative regulation of DNA-templated transcription [sequence orthology: PMID 11891224]
- Vdr acts causally upstream of or within lactation [mutant phenotype: PMID 15178742]
- Vdr acts causally upstream of or within animal organ morphogenesis [mutant phenotype: PMID 9241280]
- Vdr has nuclear receptor activity [direct assay: PMID 15322135]